Text mining of the figure suggests these Homo sapiens genes: DACT1, CTNNB1, APC, TBL1X, NLK

Caption: Direct targets of WT1 identified in the Wnt signaling pathway. Genes bound and regulated by WT1 are indicated in red bold. PPP3CB, a candidate WT1 direct target, is involved in noncanonical Wnt/Ca2+pathway (not shown here). Activation and repression by WT1 are shown with up and down arrows, respectively.
Paper: An integrated genome screen identifies the Wnt signaling pathway as a major target of WT1. Marianne K.-H. Kim, et al. Proc Natl Acad Sci U S A. 2009 Jul 7;106(27):11154-11159. PMC2708714, F2
Pathway figure: Direct targets of WT1 identified in the Wnt signaling pathway
